Curated chemical-gene interactions, Comparative Toxicogenomics Database
Organism: organism not stated

Interactions in context:
- [the compound co-treated with FGF2 protein] results in increased abundance of Nitric Oxide (PMID 19539746)
- [the compound co-treated with FGF2 protein] results in increased abundance of Reactive Oxygen Species (PMID 19539746)
- [the compound co-treated with FGF2 protein] results in increased activity of NOS2 protein (PMID 19539746)
- diphenyleneiodonium inhibits the reaction [[the compound co-treated with FGF2 protein] results in increased abundance of Nitric Oxide] (PMID 19539746)
- diphenyleneiodonium inhibits the reaction [[the compound co-treated with FGF2 protein] results in increased abundance of Reactive Oxygen Species] (PMID 19539746)

Compound: 6,8-dichloro-2,3-dihydro-3-hydroxymethyl-1,4-benzoxazine (MeSH C545140)
